Gimeracil Drug Metabolism (SMP0130752)

Organism: Homo sapiens
Category: Metabolite Pathway / Metabolic

Proteins:
Solute carrier organic anion transporter family member 1B1 (SLCO1B1, Q9Y6L6)

Compounds and other labels in the diagram:
Liver

Description:
Gimeracil is a drug that is not metabolized by the human body as determined by current research and biotransformer analysis. Gimeracil passes through the liver and is then excreted from the body mainly through the kidney.

References:
PMID 29126136, PMID 10358072, PMID 10601278, PMID 10644574